Module M72: glucose metabolic process
Bacillus subtilis subsp. subtilis str. 168, Abasy Atlas

Enriched processes: glucose metabolic process (GO:0006006, q = 3.3e-02); spermidine biosynthetic process (GO:0008295, q = 4.4e-02); nucleotide biosynthetic process (GO:0009165, q = 3.3e-02)
Method: natural decomposition of the regulatory network into locally independent modules

Genes:
- ccpN: transcriptional repressor CcpN
- dfrA: dihydrofolate reductase
- gapB: glyceraldehyde-3-phosphate dehydrogenase 2
- pckA: phosphoenolpyruvate carboxykinase
- speH
- thyA2
- ykzW: hypothetical protein
